# 2,4-Diaminotoluene
KEGG compound C14401

Properties
Formula: C7H10N2
Exact mass: 122.0844
Mol weight: 122.17

Reactions
2-Amino-4-nitrotoluene + 3 NADH + 3 H+ <=> 2,4-Diaminotoluene + 3 NAD+ + 2 H2O (R09230, EC 1.7.1.-)
4-Amino-2-nitrotoluene + 3 NADH + 3 H+ <=> 2,4-Diaminotoluene + 3 NAD+ + 2 H2O (R09235, EC 1.7.1.-)
2-Amino-4-nitrotoluene + 3 NADPH + 3 H+ <=> 2,4-Diaminotoluene + 3 NADP+ + 2 H2O (R09240, EC 1.7.1.-)
4-Amino-2-nitrotoluene + 3 NADPH + 3 H+ <=> 2,4-Diaminotoluene + 3 NADP+ + 2 H2O (R09243, EC 1.7.1.-)

Pathways
Nitrotoluene degradation (map00633)
Microbial metabolism in diverse environments (map01120)

Cross-references
CAS: 95-80-7
PubChem: 17395401
NIKKAJI: J3.958F
